Protein-Protein Interactions between Human Erythrocytes and Plasmodium falciparum

Organism: Plasmodium falciparum 3D7
Source: Malaria Parasite Metabolic Pathways (MPMP)

Proteins in the map:
- PF3D7_1222300: endoplasmin, putative
- PF3D7_1463900: rhoptry neck protein 11, putative
- PF3D7_0911300: cysteine repeat modular protein 1
- PF3D7_0102500: erythrocyte binding antigen-181
- PF3D7_0731500
- PF3D7_0930300: merozoite surface protein 1
- PF3D7_1301600: erythrocyte binding antigen-140
- PF3D7_0102600
- PF3D7_0424500: serine/threonine protein kinase, FIKK family
- PF3D7_0424700: serine/threonine protein kinase, FIKK family
- PF3D7_0500900: serine/threonine protein kinase, FIKK family
- PF3D7_1039000: serine/threonine protein kinase, FIKK family
- PF3D7_0902200: serine/threonine protein kinase, FIKK family
- PF3D7_1016400: serine/threonine protein kinase, FIKK family
- PF3D7_1200800: serine/threonine protein kinase, FIKK family
- PF3D7_1216700: perforin-like protein 2
- PF3D7_0311700
- PF3D7_1407800: plasmepsin IV
- PF3D7_1430200
- PF3D7_1408000: plasmepsin II
- PF3D7_1408100: plasmepsin III histo-aspartic protease
- PF3D7_0207000: merozoite surface protein 4
- PF3D7_0214100: protein transport protein SEC31
- PF3D7_0416800: small GTP-binding protein sar1
- PF3D7_1316200: ADP-ribosylation factor, putative
- PF3D7_0502400: ring-stage membrane protein 1 merozoite surface protein 8
- PF3D7_1147800: membrane associated erythrocyte binding-like protein
- PF3D7_1149000
- PF3D7_0315200
- PF3D7_0801300: von Willebrand factor A domain-related protein
- PF3D7_0620400: merozoite surface protein 10
- PF3D7_1035700: duffy binding-like merozoite surface protein
- PF3D7_1036300: merozoite surface protein
- PF3D7_1133400: apical membrane antigen 1
- PF3D7_0100100
- PF3D7_0400100
- PF3D7_0412700: erythrocyte membrane protein 1, PfEMP1
- PF3D7_0413100: erythrocyte membrane protein 1, PfEMP1
- PF3D7_0420700: erythrocyte membrane protein 1, PfEMP1
- PF3D7_0420900
- PF3D7_0421300: erythrocyte membrane protein 1, PfEMP1
- PF3D7_0500100: erythrocyte membrane protein 1, PfEMP1
- PF3D7_0600200
- PF3D7_0632800
- PF3D7_0711700: erythrocyte membrane protein 1, PfEMP1
- PF3D7_0712000: erythrocyte membrane protein 1, PfEMP1
- PF3D7_0712300: erythrocyte membrane protein 1, PfEMP1
- PF3D7_0712600
- PF3D7_0712800: erythrocyte membrane protein 1, PfEMP1
- PF3D7_0733000: erythrocyte membrane protein 1, PfEMP1
- PF3D7_0808600: erythrocyte membrane protein 1, PfEMP1
- PF3D7_0833500: erythrocyte membrane protein 1, PfEMP1
- PF3D7_0900100: erythrocyte membrane protein 1, PfEMP1
- PF3D7_1100100: erythrocyte membrane protein 1, PfEMP1
- PF3D7_1100200: erythrocyte membrane protein 1, PfEMP1
- PF3D7_1150400: erythrocyte membrane protein 1, PfEMP1
- PF3D7_1200600: erythrocyte membrane protein 1, PfEMP1
- PF3D7_1219300: erythrocyte membrane protein 1, PfEMP1
- PF3D7_1240900: erythrocyte membrane protein 1, PfEMP1

Category: Cell-Cell Interactions > Invasion
